# cromoglicic acid
Type: synthetic organic, approved drug

Targets:
- TAS2R20 [TAS2R20] (agonist; pEC50 4.3; human; PMID 20022913)
- TAS2R7 [TAS2R7] (agonist; pEC50 2.3; human; PMID 20022913)